Phosphatidylcholine:ceramide cholinephosphotransferase 1 (SGMS1, UniProt Q86VZ5)

Organism: Homo sapiens
EC: 2.7.8.27

Function:
Bidirectional lipid cholinephosphotransferase capable of converting phosphatidylcholine (PC) and ceramide to sphingomyelin (SM) and diacylglycerol (DAG) and vice versa. Direction is dependent on the relative concentrations of DAG and ceramide as phosphocholine acceptors. Directly and specifically recognizes the choline head group on the substrate. Also requires two fatty chains on the choline-P donor molecule in order to be recognized efficiently as a substrate. Does not function strictly as a SM synthase. Suppresses BAX-mediated apoptosis and also prevents cell death in response to stimuli such as hydrogen peroxide, osmotic stress, elevated temperature and exogenously supplied sphingolipids. May protect against cell death by reversing the stress-inducible increase in levels of proapoptotic ceramide. Required for cell growth

Reactions catalysed:
Ceramide (d18:1/18:0) + PC(15:0/18:2(9Z,12Z)) => SM(d18:1/18:0) + Galactosylglycerol